EC 1.14.20.11: 3-[(Z)-2-isocyanoethenyl]-1H-indole synthase (BRENDA)
Synonyms: ambI3, famH3
MetaCyc pathways: 12-epi-fischerindole biosynthesis; 12-epi-hapalindole biosynthesis; hapalindole H biosynthesis

Hillwig, M.; Zhu, Q.; Liu, X. Biosynthesis of ambiguine indole alkaloids in cyanobacterium Fischerella ambigua (2014), ACS Chem. Biol., 9, 372-377 .
Organisms: Fischerella ambigua, Fischerella ambigua UTEX 1903
Protein: ambI3 (V5TD18) [Fischerella ambigua, Fischerella ambigua UTEX 1903]
Natural substrates and products: (2S)-3-(1H-indol-3-yl)-2-isocyanopropanoate + 2-oxoglutarate + O2 -> 3-[(Z)-2-isocyanoethenyl]-1H-indole + succinate + 2 CO2 + H2O [Fischerella ambigua, Fischerella ambigua UTEX 1903]
Function: physiological function (presence of isonitrile synthase AmbI1 and AmbI3 alone are sufficient to generate 3-[(Z)-2-isocyanoethenyl]-1H-indole from L-Trp and ribulose 5-phosphate) [Fischerella ambigua]
Cloning: exprerssion in Escherichia coli [Fischerella ambigua]
Names used: ambI3 [Fischerella ambigua]; famH3 [Fischerella ambigua]

Huang, J.L.; Tang, Y.; Yu, C.P.; Sanyal, D.; Jia, X.; Liu, X.; Guo, Y.; Chang, W.C. Mechanistic investigation of oxidative decarboxylation catalyzed by two iron(II)- and 2-oxoglutarate-dependent enzymes (2018), Biochemistry, 57, 1838-1841 .
Organisms: Fischerella ambigua, Fischerella ambigua UTEX 1903
Protein: ambI3 (V5TD18) [Fischerella ambigua, Fischerella ambigua UTEX 1903]
Substrates and products: (2S)-3-(1H-indol-3-yl)-2-isocyanopropanoate + 2-oxoglutarate + O2 -> 3-[(Z)-2-isocyanoethenyl]-1H-indole + succinate + 2 CO2 + H2O [Fischerella ambigua, Fischerella ambigua UTEX 1903]; enzyme initiates stereoselective olefination via a benzylic C-H bond activation by an Fe(IV)-oxo intermediate, and the reaction likely proceeds through a radical- or carbocation-induced decarboxylation to complete C=C bond installation [Fischerella ambigua, Fischerella ambigua UTEX 1903]
Names used: ambI3 [Fischerella ambigua]